BioModels BIOMD0000000703: Diedrichs2018 - A data-entrained computational model for testing the regulatory logic of the vertebrate unfolded protein response

Organism: Homo sapiens
Publication: PMID 29668363
Annotated as: Reactome R-HSA-381130, GO:0006986, Reactome R-HSA-381119, GO:0005783

A data-entrained computational model for testing the regulatory logic of the vertebrate unfolded protein response
This model is described in the article:
A data-entrained computational model for testing the regulatory logic of the vertebrate unfolded protein response.
Diedrichs DR, Gomez JA, Huang CS, Rutkowski DT, Curtu R.
Mol. Biol. Cell 2018 Apr; : mbcE17090565
Abstract:
The vertebrate unfolded protein response (UPR) is characterized by multiple interacting nodes among its three pathways, yet the logic underlying this regulatory complexity is unclear. To begin to address this issue, we created a computational model of the vertebrate UPR that was entrained upon and then validated against experimental data. As part of this validation, the model successfully predicted the phenotypes of cells with lesions in UPR signaling, including a surprising and previously unreported differential role for the eIF2? phosphatase GADD34 in exacerbating severe stress but ameliorating mild stress. We then used the model to test the functional importance of a feed-forward circuit within the PERK/CHOP axis, and of cross-regulatory control of BiP and CHOP expression. We found that the wiring structure of the UPR appears to balance the ability of the response to remain sensitive to ER stress yet also to be rapidly deactivated by improved protein folding conditions. This model should serve as a valuable resource for further exploring the regulatory logic of the UPR.

Compartments: ER (size 1) GO:0005783

Species
- U: initial 1; Reactome R-HSA-381130
- A6: initial 1; UniProt P18850 ATF6; UniProt Q99941 ATF6B
- b: initial 1; NCIT:C21160
- Btot: initial 1; NCIT:C21160
- A4: initial 1; UniProt P18848 ATF4
- c: initial 1; UniProt P35638 DDIT3
- C: initial 1; UniProt P35638 DDIT3
- g: initial 1; UniProt O75807 PPP1R15A
- G: initial 1; UniProt O75807 PPP1R15A
- Ep: initial 1; UniProt P05198 EIF2S1; GO:0016310
- x: initial 1; UniProt P17861 XBP1

Reactions
1. Btot degr: Btot => (nothing)
   rate = ER * kdB * Btot
2. b syn: (nothing) => b
   modifiers: A4, A6, x (raises the rate)
   rate = ER * Rate_Law_for_b_syn_1(A4, A4_star, A6, A6_star, Ip, Ip_star, KA4, KA6, KX, Kb4, Kb6, Kth4, Kth6, alphaA4, alphaA6, alphaI, alphaX, b_star, betaI, kdb, nA, nA4, nA6, x, x_star)
   with KA4 = 3, KA6 = 3, KX = 8, Kb4 = 0.5, Kb6 = 0.56, Kth4 = 0.167, Kth6 = 1e-05, alphaA4 = 0.007, alphaA6 = 0.012, alphaX = 0.002, nA = 7, nA4 = 2, nA6 = 2
3. b degr: b => (nothing)
   modifiers: A4, A6
   rate = ER * Rate_Law_for_b_degr_1(Ip, Ip_star, alphaI, b, betaI, kdb)
4. A6 degr: A6 => (nothing)
   rate = ER * kdA6 * A6
5. A6 syn: (nothing) => A6
   modifiers: U (raises the rate), A6
   rate = ER * Rate_Law_for_A6_syn_1(A6, A6_star, A6tot_norm, B, KBA6, U, U_star, kcl, kdA6)
   with kcl = 4
6. U degr: U => (nothing)
   modifier: x
   rate = ER * Rate_Law_for_U_degr_1(B, Ip, Ip_star, KII, U, delta)
   with KII = 0.01, delta = 1.5
7. A4 syn: (nothing) => A4
   modifiers: U (raises the rate), Ep
   rate = ER * Rate_Law_for_A4_syn_1(A4_star, Ep, U, U_star, gamma, kdA4)
   with gamma = 0.001
8. A4 degr: A4 => (nothing)
   rate = ER * kdA4 * A4
9. c syn: (nothing) => c
   modifiers: A6, A4, C
   rate = ER * Rate_Law_for_c_syn_1(A4, A4_star, A6, KA4c, Kc4, Kth4c, c_star, kdc, muA4, n)
   with KA4c = 2, Kc4 = 0.56, Kth4c = 0.25, muA4 = 0.1, n = 2
10. c degr: c => (nothing)
   modifier: C
   rate = ER * kdc * c
11. C syn: (nothing) => C
   modifiers: Ep (raises the rate), c (raises the rate)
   rate = ER * Rate_Law_for_C_syn_1(C_star, Ep, Ep_star, c, c_star, kdC, ktC)
   with ktC = 0.0001
12. C degr: C => (nothing)
   rate = ER * kdC * C
13. g syn: (nothing) => g
   modifiers: A4 (raises the rate), C
   rate = ER * Rate_Law_for_g_syn_1(A4, A4_star, C, C_star, KA4g, KC, Kth4g, etaC, g_star, kdg)
   with KA4g = 0.75, KC = 5, Kth4g = 0.1, etaC = 0.012
14. g degr: g => (nothing)
   modifier: C
   rate = ER * kdg * g
15. G syn: (nothing) => G
   modifiers: Ep (raises the rate), g (raises the rate)
   rate = ER * Rate_Law_for_G_syn_1(Ep, Ep_star, G_star, g, g_star, kdG, ktG)
   with ktG = 0.0015
16. G degr: G => (nothing)
   rate = ER * kdG * G
17. Ep degr: Ep => (nothing)
   modifier: G
   rate = ER * Rate_Law_for_Ep_degr_1(Ep, G, G_star, Kdeph, kdeph1, kdeph2)
   with Kdeph = 7, kdeph1 = 0.03, kdeph2 = 0.08
18. U syn: (nothing) => U
   modifiers: Ep (lowers the rate), U
   rate = ER * Rate_Law_for_U_syn_1(Ep, Ip, Ip_star, KE, KUI, KUU, Stress, U, ksU, n)
   with KE = 3, KUI = 0.01, KUU = 6, ksU = 0.89, n = 4
19. Btot syn: (nothing) => Btot
   modifier: b (raises the rate)
   rate = ER * Rate_Law_for_Btot_syn_1(Btot_star, b, b_star, kdB)
20. Ep syn: (nothing) => Ep
   rate = ER * Rate_Law_for_Ep_syn_1(Ep, Etot_norm, Kph, Pp, kph)
   with Kph = 14, kph = 0.00651
21. x degr: x => (nothing)
   modifier: A6
   rate = ER * kdx * x
22. x syn: (nothing) => x
   rate = ER * Rate_Law_for_x_syn_1(Ip, Kx, ksp, x, xtot_norm)
   with Kx = 3, ksp = 0.00785

Rules and equations
- B = Btot / (1 + U / KBU)
- CHOP_BiP_ratio = C / Btot
- KUP = (1 / f - 1) * U_star / (1 + Btot_star / KBP * 1 / (1 + U_star / KBU))
- KUI = (1 / fi - 1) * U_star / (1 + Btot_star / KBI * 1 / (1 + U_star / KBU))
- Pp = KOperk * 1 / f * U / (KUP + KUP / KBP * B + U)
- Ip = KOire1 * 1 / fi * U / (KUI + KUI / KBI * B + U)

Functions
- Rate_Law_for_b_syn_1(A4, A4_star, A6, A6_star, Ip, Ip_star, KA4, KA6, KX, Kb4, Kb6, Kth4, Kth6, alphaA4, alphaA6, alphaI, alphaX, b_star, betaI, kdb, nA, nA4, nA6, x, x_star) = kdb * (1 + alphaI * (Ip - Ip_star)) / (1 + betaI * (Ip - Ip_star)) * b_star + alphaA6 * (1 + Kb6 * A4) * (A6 - A6_star)^nA6 / ((A6 - A6_star)^nA6 + KA6^nA6 * (1 + Kth6 * A4^nA)) + alphaA4 * (1 + Kb4 * A6) * (A4 - A4_star)^nA4 / ((A4 - A4_star)^nA4 + KA4^nA4 * (1 + Kth4 * A6)^nA4) + alphaX * (x - x_star) / (x - x_star + KX)
- Rate_Law_for_b_degr_1(Ip, Ip_star, alphaI, b, betaI, kdb) = kdb * (1 + alphaI * (Ip - Ip_star)) / (1 + betaI * (Ip - Ip_star)) * b
- Rate_Law_for_A6_syn_1(A6, A6_star, A6tot_norm, B, KBA6, U, U_star, kcl, kdA6) = kdA6 * A6_star + kcl * (U - U_star) * (A6tot_norm - A6) / (1 + B / KBA6)
- Rate_Law_for_U_degr_1(B, Ip, Ip_star, KII, U, delta) = delta * U / (1 + KII * (Ip - Ip_star)) * B
- Rate_Law_for_A4_syn_1(A4_star, Ep, U, U_star, gamma, kdA4) = kdA4 * A4_star + gamma * (U - U_star) * Ep
- Rate_Law_for_c_syn_1(A4, A4_star, A6, KA4c, Kc4, Kth4c, c_star, kdc, muA4, n) = kdc * c_star + muA4 * (1 + Kc4 * A6) * (A4 - A4_star)^n / ((A4 - A4_star)^n + KA4c^n * (1 + Kth4c * A6)^n)
- Rate_Law_for_C_syn_1(C_star, Ep, Ep_star, c, c_star, kdC, ktC) = (kdC * C_star / c_star + ktC * (Ep - Ep_star)) * c
- Rate_Law_for_g_syn_1(A4, A4_star, C, C_star, KA4g, KC, Kth4g, etaC, g_star, kdg) = kdg * g_star + etaC * (A4 - A4_star + KA4g * (A4 - A4_star) * (C - C_star)) / (A4 - A4_star + Kth4g * (A4 - A4_star) * (C - C_star) + KC)
- Rate_Law_for_G_syn_1(Ep, Ep_star, G_star, g, g_star, kdG, ktG) = (kdG * G_star / g_star + ktG * (Ep - Ep_star)) * g
- Rate_Law_for_Ep_degr_1(Ep, G, G_star, Kdeph, kdeph1, kdeph2) = (kdeph1 + kdeph2 * (G - G_star)) * Ep / (Kdeph + Ep)
- Rate_Law_for_U_syn_1(Ep, Ip, Ip_star, KE, KUI, KUU, Stress, U, ksU, n) = (ksU / (1 + KUI * (Ip - Ip_star)) + Stress) / (1 + Ep / KE + (U / KUU)^n)
- Rate_Law_for_Btot_syn_1(Btot_star, b, b_star, kdB) = kdB * Btot_star / b_star * b
- Rate_Law_for_Ep_syn_1(Ep, Etot_norm, Kph, Pp, kph) = kph * (Etot_norm - Ep) * Pp / (Kph + Etot_norm - Ep)
- Rate_Law_for_x_syn_1(Ip, Kx, ksp, x, xtot_norm) = ksp * Ip * (xtot_norm - x) / (Kx + xtot_norm - x)

Parameters
KBU = 0.8 1; KBP = 0.01 1; KBA6 = 1.6e-05 1; A6tot_norm = 15 1; G_star = 1 1; C_star = 1 1; A4_star = 1 1; U_star = 1 1; A6_star = 1 1; b_star = 1 1; c_star = 1 1; g_star = 1 1
Btot_star = 1 1; kdB = 0.0002514 1/(16.6667*s); kdb = 0.001284 1/(16.6667*s); kdA4 = 0.00384 1/(16.6667*s); kdA6 = 0.00384 1/(16.6667*s); kdc = 0.00393 1/(16.6667*s); kdC = 0.005478 1/(16.6667*s); kdg = 0.003468 1/(16.6667*s); kdG = 0.003852 1/(16.6667*s); Ep_star = 1 1; Stress = 2 1/(16.6667*s); Etot_norm = 20 1
f = 0.02 1; x_star = 1 1; xtot_norm = 16 1; kdx = 0.006546 1/(16.6667*s); KBI = 0.01 1; KOperk = 1 1; KOire1 = 1 1; fi = 0.01 1; alphaI = 0.2 1; Ip_star = 1 1; betaI = 0.1 1

Initial assignments
- U = U_star
- A6 = A6_star
- b = b_star
- Btot = Btot_star
- A4 = A4_star
- c = c_star
- C = C_star
- g = g_star
- G = G_star
- Ep = Ep_star
- x = x_star